Mfap5
Organism: Rattus norvegicus

Receptors in cell-cell communication lists:
1. Notch1 (Neurogenic locus notch homolog protein 1): listed by ConnectomeDB2025; PMID 16492672
2. Notch2 (Neurogenic locus notch homolog protein 2): listed by ConnectomeDB2025; inferred from the human pair; PMID 32293074